LINC01554
Organism: Homo sapiens
Identifier: Q52M75
Protein name: Putative uncharacterized protein encoded by LINC01554

Regulation collected from pathway and interaction resources:
- AR (Androgen receptor) regulates transcription of LINC01554 [HTRIdb; PMID 20610535]
- FOXP3 (Forkhead box protein P3) regulates transcription of LINC01554 [HTRIdb; PMID 20554955]

Intercellular roles and location: intracellular